An enzyme

Reaction
  indan-1-ol + NAD(P)+ = indanone + NAD(P)H + H+

Reactions in KEGG
  Indan-1-ol + NAD+ <=> Indanone + NADH + H+ (R03582)
  Indan-1-ol + NADP+ <=> Indanone + NADPH + H+ (R03583)

Substrates
  indan-1-ol; NAD+; NADP+

Products
  indanone; NADH; NADPH; H+

This enzyme is indanol dehydrogenase.
EC 1.1.1.112
Class: Oxidoreductases > Acting on the CH-OH group of donors > With NAD+ or NADP+ as acceptor
Systematic name: indan-1-ol:NAD(P)+ 1-oxidoreductase

Comment
  3(20)alpha-Hydroxysteroids are also oxidized, more slowly.

History
  EC 1.1.1.112 created 1972

References
  Billings RE et al. The dehydrogenation of 1-indanol by a soluble oxidoreductase from bovine liver. J Biol Chem 246:3512-7 (1971) PMID:4397102
  Hara A et al. 3(20)alpha-hydroxysteroid dehydrogenase activity of monkey liver indanol dehydrogenase. J Biochem (Tokyo) 106:900-3 (1989) PMID:2559080
